Ligand: Proc
Organism: Drosophila melanogaster

Receptors in cell-cell communication lists:
Proc-R: listed by FlyPhoneDB, FlyPhoneDB2; other; high rank; annotation